Regulator: PID1 (phosphotyrosine interaction domain containing 1)
Species: Homo sapiens
Database: CollecTRI2
Regulator class: candidate transcription cofactor
Content: signed links from curated resources and from text mining of abstracts (ExTRI2); counts in brackets are statements of an increase or a decrease

Activated targets (6):
- MFN1 (mitofusin 1): GOA; PMID 20165904
- PPARGC1B (PPARG coactivator 1 beta): GOA; PMID 20165904
- TNF (tumor necrosis factor): ExTRI2; PMID 22160469
- LRP1 (LDL receptor related protein 1): ExTRI2; PMID 30100244
- PPARGC1A (PPARG coactivator 1 alpha): GOA; PMID 20165904
- HSPA1B (heat shock protein family A (Hsp70) member 1B): ExTRI2; PMID 16774479

Repressed targets (7):
- AKT1 (AKT serine/threonine kinase 1): ExTRI2 (1 up, 2 down); PMID 22528394, 37117198, 25871431, 30990811, 19079291
- GRIN2A (glutamate ionotropic receptor NMDA type subunit 2A): ExTRI2; PMID 16774479
- IRS1 (insulin receptor substrate 1): ExTRI2 (0 up, 2 down); PMID 23274913, 22528394, 19079291
- LDLR (low density lipoprotein receptor): ExTRI2; PMID 30100244
- PDE3B (phosphodiesterase 3B): ExTRI2; PMID 30990811
- RAF1 (Raf-1 proto-oncogene, serine/threonine kinase): ExTRI2; PMID 37117198
- SLC2A4 (solute carrier family 2 member 4): ExTRI2; PMID 29391195

Targets with no sign in the literature, given a positive sign by the database's default rules (1):
- LIPE (lipase E, hormone sensitive type): ExTRI2; PMID 30990811
